Automatic matches of the figure's words to Mus musculus gene names (unchecked): Fasl, Sppl2a, Sh3, Adam10

Caption: FasL proteolytic processing. Recent data suggest that FasL is processed by ADAM10 and RIPped by SPPL2a generating a free intracellular ICD. This ICD is assumed to translocate to the nucleus and to regulate gene expression, a process resembling the well characterised Notch signalling pathway. Since FasL is known to associate with SH3 domain proteins and since these interactions significantly affect FasL biology, including sorting, activation-induced release and reverse signalling, further studies have to determine how the processing of FasL affects interactions with SH3 domain proteins. Furthermore, it is unclear to date, which interactions regulate the trafficking of processed FasL fragments.
Paper: Posttranslational regulation of Fas ligand function. Matthias Voss, et al. Cell Commun Signal. 2008;6:11-11. PMC2647539, F5
Pathway figure: FasL proteolytic processing
